One subsystem of OptFlux repository model iCM925, a genome-scale metabolic model of an organism that the file does not name: 4 reactions and 5 genes.

- 10fthf + aicar => fprica + thf in the cytoplasm. Phosphoribosylaminoimidazolecarboxamide formyltransferase (EC 2.1.2.3), encoded by Cbei_1059 or Cbei_3561.
- dhf + h + nadh => nad + thf in the cytoplasm. DHFRx, encoded by Cbei_4953.
- 5fthf + atp <=> adp + methf + pi in the cytoplasm. 5 formethyltetrahydrofolate cyclo ligase (EC 6.3.3.2), encoded by Cbei_0291.
- gar + h2o + methf => fgam + 2 h + thf in the cytoplasm. GARFT2, encoded by Cbei_1058.

Subsystem: One carbon pool by folate